Ligand: Thromboxane A2
Organism: Mus musculus

Receptors in cell-cell communication lists:
Tbxa2r (Thromboxane A2 receptor): listed by MEBOCOST; metabolite receptor; PMID 9774254